AT1G72160, patellin-3 (Arabidopsis thaliana)

Lipid-related gene in the LIPID MAPS Proteome Database (LMP010741). Gene ID 843547. UniProt Q56Z59.

Synonyms: T9N14.8; T9N14_8
Alternate names: patellin-3
Function: Carrier protein that may be involved in membrane- trafficking events associated with cell plate formation during cytokinesis. Binds to some hydrophobic molecules such as phosphoinositides and promotes their transfer between the different cellular sites (By similarity). {ECO:0000250}.
Similarity: Belongs to the patellin family. {ECO:0000305}.
Similarity: Contains 1 CRAL-TRIO domain. {ECO:0000255 PROSITE- ProRule:PRU00056}.
Similarity: Contains 1 GOLD domain. {ECO:0000255 PROSITE- ProRule:PRU00096}.
Subcellular Location: Membrane {ECO:0000250}; Peripheral membrane protein {ECO:0000250}. Cytoplasm {ECO:0000250}. Note=Mainly membrane-associated. Also cytoplasmic (By similarity). {ECO:0000250}.
GO function: lipid binding (IEA)
GO process: cell cycle (IEA); cell division (IEA); transport (IEA)
GO component: cytoplasm (IEA); integral component of membrane (IEA); plasma membrane (IDA)
Domains: CRAL-TRIO domain; CRAL/TRIO, N-terminal domain; GOLD